RPS4Y2 (Homo sapiens): relations recorded in Comparative Toxicogenomics Database

RPS4Y2 is affected by benzo[a]pyrene [PMID 27901495]; butanal [PMID 26079696]; cisplatin [PMID 16803524]; paracetamol [PMID 22230336]; potassium chromate [PMID 22714537]; temozolomide [PMID 31758290].